OptFlux repository model iAK692: Malate exchange
Organism: an organism that the file does not name
2 reactions.

1. Malatetex
   malate [cytosol] ⇌ malate [extra_organism] Closed in the default model.

Boundary reactions, extra_organism, closed by default: malate.